HAUS1 (HAUS augmin-like complex, subunit 1)
Signalling relations curated in SPIKE. Organism: Homo sapiens.

- Interacts with: ORC2 (IP) [PMID 15232106, 16189514]; ORC1 (IP) [PMID 15232106, 16189514]; CDKN1A (IP) [PMID 15232106, 16189514]; CDT1 [PMID 15232106]; MCM3 (IP) [PMID 15232106, 16189514]; MCM4 [PMID 15232106]; CDKN2A [PMID 15232106]; MCM10 (IP) [PMID 15232106, 16189514]